Subunit: PIGQ
Organism: Homo sapiens

Complexes listed under this subunit:
1. GPI-GnT activity complex: PIGA, PIGH, PIGC, PIGQ [CORUM, Compleat; PMID 9463366]
2. glycosylphosphatidylinositol-N-acetylglucosaminyltransferase (GPI-GnT) complex: PIGA, PIGP, PIGH, PIGC, PIGQ [Compleat; PMID 16278447]
3. glycosylphosphatidylinositol-N-acetylglucosaminyltransferase (GPI-GnT) complex: DPM2, PIGA, PIGP, PIGH, PIGY, PIGC, PIGQ [Compleat, ComplexPortal, KEGG-MEDICUS; PMID 16280320, 10944123, 16162815, 14755292, 32156170]